Insight into the physiological and pathological roles of the aryl hydrocarbon receptor pathway in glucose homeostasis, insulin resistance, and diabetes development
Insight into the physiological and pathological roles of the aryl hydrocarbon receptor pathway in glucose homeostasis, insulin resistance, and diabetes development. Tahseen S. Sayed, et al. Cell Mol Biol Lett. 2022;27:103. PMC9682773, F4

AhR regulates adipocyte differentiation by regulating the PPAR signaling pathway, which plays a vital role in modulating fatty acid oxidation and glucose metabolism. Dioxins, such as TCDD, bind to AhR, inducing receptor activation that evokes many biological and toxicological effects. These environmental toxins bioaccumulate within human and animal adipose tissues, leading to inflammation and subsequently impairing insulin resistance. Furthermore, the formation of AhR–ARNT complexes interferes with the signaling of several pathways. TCDD-induced activation of AhR further causes dysregulation of lipoprotein lipase activity in adipose tissue, regulating adipocyte differentiation and interfering in the PPAR-α signaling pathway critical in fatty acid oxidation and glucose metabolism. Additionally, a TCDD-induced increase in the expression of TNF-α has been shown to exacerbate the dysfunction of insulin signaling and insulin resistance. Created by bioRender.com

Automatic matches of the figure's words to Homo sapiens gene names (unchecked): AHR, ARNT, TG
Automatic matches of the figure's words to Mus musculus gene names (unchecked): Ahr, Arnt, Tg
